Compound: 10-Deoxymethynolide
KEGG compound C11993

Properties
  Formula: C17H28O4
  Exact mass: 296.1988
  Mol weight: 296.40
  Sequence: 0 Mtk  1 Mtd  2 Man  3 Mte  4 Mtk  5 Mtn
  Type: PK
  Organism: Streptomyces venezuelae
  Gene: 0-2 pikA1 [UP:Q9ZGI5]; 3-4 pikA2 [UP:Q9ZGI4]; 5 pikA3 [UP:Q9ZGI3]

Reactions
  5 (S)-Methylmalonyl-CoA + Malonyl-CoA + 5 NADPH + 5 H+ <=> 10-Deoxymethynolide + 6 CoA + 6 CO2 + 5 NADP+ + 2 H2O (R06458, EC 2.3.1.239)
  10-Deoxymethynolide + dTDP-D-desosamine <=> 10-Deoxymethymycin + dTDP (R06460, EC 2.4.1.277)

Pathways
  Biosynthesis of 12-, 14- and 16-membered macrolides (map00522)
  Metabolic pathways (map01100)
  Biosynthesis of secondary metabolites (map01110)

Modules
  Pikromycin/methymycin biosynthesis, methylmalonyl-CoA + malonyl-CoA => narbonolide/10-deoxymethynolide => pikromycin/methymycin (M00776)

Classification
  Lipids > PK  Polyketides > PK04 Macrolides and lactone polyketides

Cross-references
  CAS: 81644-19-1
  PubChem: 14154
  ChEBI: 29461
  LIPIDMAPS: LMPK04000034
  PDB-CCD: E4H[PDBj]
  NIKKAJI: J1.051.072D
